Subunit: IVD
Organism: Homo sapiens

Complexes listed under this subunit:
1. IVD x4 [PDB; PDB:9jq4, PDB:9jq5, PDB:8sgr, PDB:9jq3, PDB:1ivh]